ZDB-PUB-070601-1
Organism: Danio rerio
Type: Gene Ontology causal activity model

Steps, upstream to downstream:
1. activity of tob1a [PMID 16890162]
   directly negatively regulates (-) step 2 (ctnnb2 transcription coregulator activity) [PMID 16890162]

2. transcription coregulator activity, enabled by ctnnb2 [PMID 16890162]
   part of: canonical Wnt signaling pathway (part of determination of dorsal identity) [PMID 16890162]

Gene products: ctnnb2, tob1a